Organism: Yersinia pseudotuberculosis serotype I (strain IP32953)

Sub-pathway: acetyl-CoA from acetate
Step 1 of 2: Acetate kinase, gene ackA (YPTB2597), UniProt Q668Z0, EC 2.7.2.1
  acetate + ATP = acetyl phosphate + ADP [RHEA:11352]
  Cofactors: Mg(2+), Mn(2+)
  Location: Cytoplasm
  Function: Catalyzes the formation of acetyl phosphate from acetate and ATP. Can also catalyze the reverse reaction.
  Evidence for the pathway: by sequence model

Pathway: acetyl-CoA biosynthesis (metabolic intermediate biosynthesis) in Yersinia pseudotuberculosis serotype I (strain IP32953).
